WDR47 (WD repeat domain 47)
Signalling relations curated in SPIKE. Organism: Homo sapiens.

Interacts with: FAM107A (Y2H) [PMID 16169070, 17145710]; CHFR (IP) [PMID 16169070]; TCEA2 (IP) [PMID 16169070]